MNXR197188: reaction in the MetaNetX namespace

Reaction: cis-indole-2,3-dihydrodiol = indoxyl + H2O
Mass and charge balanced.
Compounds:
- cis-indole-2,3-dihydrodiol (MNXM11105; metacycM:CPD-10523), C8H9NO2, charge 0, SMILES O[C@@H]1C2=C(C=CC=C2)N[C@@H]1O
- indoxyl (MNXM1368771; chebi:17840), C8H7NO, charge 0, SMILES OC1=CNC2=CC=CC=C12
- H2O (WATER; mnx:WATER), H2O, charge 0, SMILES [H]O[H]

The same reaction in each source database:
- MetaCyc RXN-9818: cis-indole-2,3-dihydrodiol => indoxyl + H2O
